Relations of Homo sapiens INSL5 in Comparative Toxicogenomics Database, through Pathway Commons
This database curates links between chemicals and genes. Its gene-to-gene pairs are inferred by rule, often only because both genes are linked to the same chemical, so the cited papers may not show a direct effect.

INSL5 is affected by CGP 52608 [PMID 28238834]; Vanadium [PMID 19000753]; benzo[a]pyrene [PMID 27901495]; sodium arsenite [PMID 29301061].
INSL5 is in a complex with RORA.